MNXR207045: reaction in the MetaNetX namespace

Reaction: H(+) [side 1] + ADP [side 1] + Thiomethyl-sulphoxide-acetaminophen-glucuronide [side 1] + phosphate [side 1] = ATP [side 1] + Thiomethyl-sulphoxide-acetaminophen-glucuronide [side 2] + H2O [side 1]
Mass and charge balanced. Transport between compartments.
Compounds:
- H(+) (MNXM1; mnx:PROTON), H, charge 1, SMILES [H+]
- ADP (MNXM40333; chebi:456216), C10H12N5O10P2, charge -3, SMILES NC1=NC=NC2=C1N=CN2[C@@H]1O[C@H](COP(=O)([O-])OP(=O)([O-])[O-])[C@@H](O)[C@H]1O
- Thiomethyl-sulphoxide-acetaminophen-glucuronide (MNXM744955; biggM:tsacmgluc), C15H19NO9S, charge 0, SMILES CC(=O)NC1=CC(S(C)=O)=C(OC2OC(C(=O)O)C(O)C(O)C2O)C=C1
- phosphate (MNXM9; chebi:43474), HO4P, charge -2, SMILES [H]OP(=O)([O-])[O-]
- ATP (MNXM3; chebi:30616), C10H12N5O13P3, charge -4, SMILES NC1=NC=NC2=C1N=CN2[C@@H]1O[C@H](COP(=O)([O-])OP(=O)([O-])OP(=O)([O-])[O-])[C@@H](O)[C@H]1O
- H2O (WATER; mnx:WATER), H2O, charge 0, SMILES [H]O[H]

The same reaction in each source database:
- VMH TSACMGLUCabc: Water [cytosol] + ATP [cytosol] + thiomethyl-sulphoxide-acetaminophen-glucuronide [extracellular] => h [cytosol] + ADP [cytosol] + hydrogenphosphate [cytosol] + thiomethyl-sulphoxide-acetaminophen-glucuronide [cytosol]
